Model of the Ube2w/CHIP/Ataxin-3 Ubiquitination Cycle

Organism: Plasmodium falciparum 3D7
Source: Malaria Parasite Metabolic Pathways (MPMP)

Category: Biochemistry > Post-translational - Ubiquitin-dependent processes

Proteins in the map:
- Atx-3 (EC 3.4.19.12): PF3D7_1111900 (Josephin domain-containing protein, putative); PF3D7_1226800 (ataxin-3, putative)
- Atx-3: PF3D7_1435700 (ataxin-2 like protein, putative)
- E3 ubiquitin-protein ligase CHIP (EC 6.3.2.19): PF3D7_0707700 (E3 ubiquitin-protein ligase, putative)
- HSP90: PF3D7_0708400 (heat shock protein 90); PF3D7_0708500 (heat shock protein 86 family protein); PF3D7_1222300 (endoplasmin, putative); PF3D7_1443900 (heat shock protein 90, putative)
- Josephin domain-containing protein, putative (EC 3.4.19.12): PF3D7_1111900
- Ube2w (EC 2.3.2.23): PF3D7_1412900 (ubiquitin-conjugating enzyme E2, putative)
- ubiquitin carboxyl-terminal hydrolase uch54 (EC 3.4.19.12): PF3D7_1117100
- ubiquitin carboxyl-terminal hydrolase, putative (EC 3.4.19.12): PF3D7_0726500
- Ubiquitin Ub: PF3D7_0815700 (apicoplast ubiquitin-like protein aubl); PF3D7_0818500 (zinc finger protein, putative); PF3D7_1237800 (ubiquitin-like modifier HUB1, putative); PF3D7_1314800 (ubiquitin-like protein, putative); PF3D7_1365900 (ubiquitin-60S ribosomal protein L40)
- ubiquitin-conjugating enzyme E2, putative (EC 2.3.2.23): PF3D7_1356300
- Ubiquitinyl hydrolase (EC 3.4.19.12): PF3D7_0104300 (ubiquitin carboxyl-terminal hydrolase 1, putative); PF3D7_0413900 (ubiquitin carboxyl-terminal hydrolase 13, putative); PF3D7_0516700 (ubiquitin carboxyl-terminal hydrolase 2, putative); PF3D7_0527200 (ubiquitin carboxyl-terminal hydrolase 14); PF3D7_0722300 (ubiquitin carboxyl-terminal hydrolase, putative); PF3D7_1460400 (ubiquitin carboxyl-terminal hydrolase isozyme L3)
